RAB41 (Homo sapiens): relations recorded in Comparative Toxicogenomics Database
Pathway Commons computed the links between genes from records about chemicals. Many just mean that two genes share a chemical or a treatment in the cited papers.

RAB41 is affected by CGP 52608 [PMID 28238834]; Resveratrol [PMID 23557933]; aristolochic acid A [PMID 33212167]; benzo[a]pyrene [PMID 27901495].
RAB41 is in a complex with RORA.